Reaction: H(+) [side 1] + 1-(9Z-hexadecenoyl)-2-(9Z,12Z-octadecadienoyl)-sn-glycero-3-phosphoethanolamine [side 2] + ADP [side 1] + phosphate [side 1] = 1-(9Z-hexadecenoyl)-2-(9Z,12Z-octadecadienoyl)-sn-glycero-3-phosphoethanolamine [side 1] + ATP [side 1] + H2O [side 1]
Mass and charge balanced. Transport between compartments.
Compounds:
- H(+) (MNXM1; mnx:PROTON), H, charge 1, SMILES [H+]
- 1-(9Z-hexadecenoyl)-2-(9Z,12Z-octadecadienoyl)-sn-glycero-3-phosphoethanolamine (MNXM32514; slm:000034659), C39H72NO8P, charge 0, SMILES CCCCC/C=C\C/C=C\CCCCCCCC(=O)O[C@H](COC(=O)CCCCCCC/C=C\CCCCCC)COP(=O)([O-])OCC[NH3+]
- ADP (MNXM40333; chebi:456216), C10H12N5O10P2, charge -3, SMILES NC1=NC=NC2=C1N=CN2[C@@H]1O[C@H](COP(=O)([O-])OP(=O)([O-])[O-])[C@@H](O)[C@H]1O
- phosphate (MNXM9; chebi:43474), HO4P, charge -2, SMILES [H]OP(=O)([O-])[O-]
- ATP (MNXM3; chebi:30616), C10H12N5O13P3, charge -4, SMILES NC1=NC=NC2=C1N=CN2[C@@H]1O[C@H](COP(=O)([O-])OP(=O)([O-])OP(=O)([O-])[O-])[C@@H](O)[C@H]1O
- H2O (WATER; mnx:WATER), H2O, charge 0, SMILES [H]O[H]

The same reaction in each source database:
- ModelSEED: H2O [inside] + ATP [inside] + 1-(9Z-hexadecenoyl)-2-(9Z,12Z-octadecadienoyl)-sn-glycero-3-phosphoethanolamine [inside] = ADP [inside] + Phosphate [inside] + H+ [inside] + 1-(9Z-hexadecenoyl)-2-(9Z,12Z-octadecadienoyl)-sn-glycero-3-phosphoethanolamine [outside]

Names: Mg2+-ATPase; 3.6.3.1-RXN.ce.metaexp.CPD-8287_CPD-8287; ATP phosphohydrolase (phospholipid-flipping); aminophospholipid-transporting ATPase; flippase; phospholipid-translocating ATPase
EC numbers: 3.6.3.1 (Transferred entry: 7.6.2.1)
Source identifiers: ModelSEED rxn18246
MetaNetX MNXR174573
